Reaction: 2 oxidized [2Fe-2S]-[ferredoxin] + 3,3'-biflaviolin + 2 H2O = 2 reduced [2Fe-2S]-[ferredoxin] + 2 flaviolin + O2
Not balanced or not checked.
Compounds:
- oxidized [2Fe-2S]-[ferredoxin] (MNXM1089881; rheaG:10000)
- 3,3'-biflaviolin (MNXM4979; chebi:77877), C20H7O10, charge -3, SMILES O=C1C2=CC(O)=CC(O)=C2C(=O)C(C2=C([O-])C(=O)C3=C(C2=O)C(O)=CC([O-])=C3)=C1[O-]
- H2O (WATER; mnx:WATER), H2O, charge 0, SMILES [H]O[H]
- reduced [2Fe-2S]-[ferredoxin] (MNXM1089882; rheaG:10001)
- flaviolin (MNXM1372540; chebi:58696), C10H5O5, charge -1, SMILES O=C1C=C([O-])C(=O)C2=C1C(O)=CC(O)=C2
- O2 (MNXM735438; chebi:15379), O2, charge 0, SMILES O=O

The same reaction in each source database:
- Rhea: 2 flaviolin + 2 reduced [2Fe-2S]-[ferredoxin] + O2 + H(+) = 3,3'-biflaviolin + 2 oxidized [2Fe-2S]-[ferredoxin] + 2 H2O

Names: biflaviolin synthase
EC numbers: 1.14.19.69 (biflaviolin synthase)
Source identifiers: Rhea 26031
MetaNetX MNXR166448
